Relations of Homo sapiens UBAC1 in Comparative Toxicogenomics Database, through Pathway Commons

UBAC1 is affected by 2,2',4,4'-Tetrabromodiphenyl ether [PMID 31675489]; 2,4,6-tribromophenol [PMID 31675489]; 2,4-dibromophenyl 2,4,6-tribromophenyl ether [PMID 31675489]; 3,3',5,5'-tetrabromobisphenol A [PMID 31675489]; 5-aza-2'-deoxycytidine [PMID 17908484]; Copper [PMID 20971185]; Delta(9)-tetrahydrocannabinol [PMID 18454173]; FR900359 [PMID 37730182]; N(alpha)-methyl-L-tryptophan [PMID 31054353]; Resveratrol [PMID 23557933]; acrolein [PMID 32699268]; aflatoxin B1 [PMID 30157460]; alpha-pinene [PMID 32699268]; bisphenol A [PMID 31601247, 31675489]; cadmium dichloride [PMID 26472689]; copper(II) sulfate [PMID 19549813]; cyclosporin A [PMID 20106945, 25562108]; decabromodiphenyl ether [PMID 31675489]; ozone [PMID 32699268, 35430440]; sodium arsenite [PMID 34032870]; volatile organic compound [PMID 32699268].